Functional roles, each with the reactions it catalyses.

UDP-N-acetylmuramoylalanine--D-glutamate ligase (EC 6.3.2.9)
  rxn02008: ATP + D-Glutamate + UDP-N-acetylmuramoyl-L-alanine <=> ADP + Phosphate + H+ + UDP-N-acetylmuramoyl-L-alanyl-D-glutamate

Name of this SEED subsystem: COG2302
Class: Experimental Subsystems